MNXR183740: cis-2-enoyl-CoA reductase (NADPH)

Reaction: ACYL-COA + NADP(+) = Cis-2-enoyl-CoAs + NADPH
Not balanced or not checked.
Compounds:
- ACYL-COA (MNXM491059; seedM:cpd22234), C22H31N7O17P3S*, charge -4, SMILES [*]C(=O)SCCNC(=O)CCNC(=O)[C@H](O)C(C)(C)COP(=O)([O-])OP(=O)([O-])OC[C@H]1O[C@@H](N2C=NC3=C(N)N=CN=C32)[C@H](O)[C@@H]1OP(=O)([O-])[O-]
- NADP(+) (MNXM5; chebi:58349), C21H25N7O17P3, charge -3, SMILES NC(=O)C1=CC=C[N+]([C@@H]2O[C@H](COP(=O)([O-])OP(=O)([O-])OC[C@H]3O[C@@H](N4C=NC5=C4N=CN=C5N)[C@H](OP(=O)([O-])[O-])[C@@H]3O)[C@@H](O)[C@H]2O)=C1
- Cis-2-enoyl-CoAs (MNXM499487; seedM:cpd26725), C25H35N7O17P3S*, charge -4, SMILES [*]C/C=C\C(=O)SCCNC(=O)CCNC(=O)[C@H](O)C(C)(C)COP(=O)([O-])OP(=O)([O-])OC[C@H]1O[C@@H](N2C=NC3=C(N)N=CN=C32)[C@H](O)[C@@H]1OP(=O)([O-])[O-]
- NADPH (MNXM738702; chebi:57783), C21H26N7O17P3, charge -4, SMILES NC(=O)C1=CN([C@@H]2O[C@H](COP(=O)([O-])OP(=O)([O-])OC[C@H]3O[C@@H](N4C=NC5=C4N=CN=C5N)[C@H](OP(=O)([O-])[O-])[C@@H]3O)[C@@H](O)[C@H]2O)C=CC1
EC numbers: 1.3.1.37 (cis-2-enoyl-CoA reductase (NADPH))

The same reaction in each source database:
- ModelSEED rxn40916: NADP + ACYL-COA = NADPH + H+ + Cis-2-enoyl-CoAs
